SynGO synapse annotation of Slc29a1
GO-CAM causal activity model. Organism: Rattus norvegicus.
Rationale: The equilibrative nucleoside transporter (ENT)1 is expressed at synapses. Pre-embedding immunoperoxidase and -immunogold labelling demonstrates the presence of ENT1 immunoreactivity in some presynaptic terminals (Fig 3H). The specificity of the antibody used (anti-rENT1227-290) was tested by ELISA, Western Blotting and IHC (Fig. 1).. Experimental description: Wistar rats (bred in-house) were given a lethal dose of Sagatal

Annotated activities:
1. activity of Slc29a1 [PMID 16226730]
   occurs in: presynapse (part of spinal cord) [PMID 16226730]

2. activity of Slc29a1 [PMID 16226730]
   occurs in: presynapse (part of dorsal root ganglion) [PMID 16226730]

Gene products: Slc29a1